One subsystem of iLB1027_lipid, a genome-scale metabolic model of Phaeodactylum tricornutum CCAP 1055/1: 8 reactions.

reaction | equation | compartment | EC | gene rule | PMID
Lipid body accumulation TAG(16:1(9Z)/16:1(9Z)/18:1(9Z)); plastid to cytosol | Triacylglycerol (16:1(9Z)/16:1(9Z)/18:1(9Z)) [chloroplast] → Triacylglycerol (16:1(9Z)/16:1(9Z)/18:1(9Z)) [cytosol] | several | - | - | -
Lipid body accumulation TAG(16:1(9Z)/16:1(9Z)/16:0); plastid to cytosol | Triacylglycerol (16:1(9Z)/16:1(9Z)/16:0) [chloroplast] → Triacylglycerol (16:1(9Z)/16:1(9Z)/16:0) [cytosol] | several | - | - | -
Lipid body accumulation TAG(16:1(9Z)/16:0/18:1(9Z)); plastid to cytosol | Triacylglycerol (16:1(9Z)/16:0/18:1(9Z)) [chloroplast] → Triacylglycerol (16:1(9Z)/16:0/18:1(9Z)) [cytosol] | several | - | - | -
Lipid body accumulation TAG(18:1(9Z)/16:1(9Z)/18:1(9Z)); plastid to cytosol | Triacylglycerol (18:1(9Z)/16:1(9Z)/18:1(9Z)) [chloroplast] → Triacylglycerol (18:1(9Z)/16:1(9Z)/18:1(9Z)) [cytosol] | several | - | - | -
Lipid body accumulation TAG(18:1(9Z)/16:0/16:1(9Z)); plastid to cytosol | Triacylglycerol (18:1(9Z)/16:0/16:1(9Z)) [chloroplast] → Triacylglycerol (18:1(9Z)/16:0/16:1(9Z)) [cytosol] | several | - | - | -
Lipid body accumulation TAG(18:1(9Z)/16:0/16:0); plastid to cytosol | Triacylglycerol (18:1(9Z)/16:0/16:0) [chloroplast] → Triacylglycerol (18:1(9Z)/16:0/16:0) [cytosol] | several | - | - | -
Lipid body accumulation TAG(18:1(9Z)/16:1(9Z)/16:1(9Z)); plastid to cytosol | Triacylglycerol (18:1(9Z)/16:1(9Z)/16:1(9Z)) [chloroplast] → Triacylglycerol (18:1(9Z)/16:1(9Z)/16:1(9Z)) [cytosol] | several | - | - | -
Lipid body accumulation TAG(16:1(9Z)/16:0/16:0); plastid to cytosol | Triacylglycerol (16:1(9Z)/16:0/16:0) [chloroplast] → Triacylglycerol (16:1(9Z)/16:0/16:0) [cytosol] | several | - | - | -

Subsystem: Transport, triacylglycerol